Role of ARF6 in CD36 localization to the plasma membrane (Human)
Organism: Homo sapiens
Type: Gene Ontology causal activity model
Gene products: ARF6, CD36, ZDHHC4

Steps, upstream to downstream:
1. palmitoyltransferase activity, enabled by ZDHHC4 [direct assay: PMID 30605677]
   input: CD36 [PMID 30605677]
   occurs in: Golgi apparatus [PMID 16647879]
   part of: protein localization to plasma membrane [PMID 30605677]
   provides input for step 2 (ARF6 protein-macromolecule adaptor activity) [direct assay: PMID 30605677]

2. protein-macromolecule adaptor activity, enabled by ARF6 [direct assay: PMID 37461827]
   input: CD36 [PMID 37461827]
   occurs in: Golgi apparatus [PMID 37461827]
   part of: protein localization to plasma membrane [PMID 37461827]
   directly positively regulates (+) step 3 (CD36 lipoteichoic acid immune receptor activity) [direct assay: PMID 37461827]

3. lipoteichoic acid immune receptor activity, enabled by CD36 [evidence: GO_REF:0000107]
   occurs in: plasma membrane [PMID 22022213]
   part of: cellular response to diacyl bacterial lipopeptide [PMID 16880211]